Organism: Escherichia coli IAI39
Category: Metabolite Pathway / Metabolic

Summary:
Biotin (vitamin H or vitamin B7) is the essential cofactor of biotin-dependent carboxylases, such as pyruvate carboxylase and acetyl-CoA carboxylase. In E. coli and many organisms, pimelate thioester is derived from malonyl-ACP. The pathway starts with a malonyl-[acp] interacting with S-adenosylmethionine through a biotin synthesis protein BioC resulting in an S-adenosylhomocysteine and a malonyl-[acp] methyl ester. The latter compound is then involved in the synthesis of a 3-ketoglutaryl-[acp] methyl ester through a 3-oxoacyl-[acyl-carrier-protein] synthase. The compound 3-ketoglutaryl-[acp] methyl ester is reduced by a NADPH-mediated 3-oxoacyl-[acyl-carrier-protein] reductase resulting in a 3R-hydroxyglutaryl-[acp] methyl ester. It is then dehydrated through a (3R)-hydroxymyristoyl-[acp] dehydratase producing an enoylglutaryl-[acp] methyl ester. enoylglutaryl-[acp] methyl ester is then reduced through an NADPH mediated enoyl-acp-reductase [NADH] resulting in a glutaryl-[acp] methyl ester. Continuing, glutaryl-[acp] methyl ester interacts with a malonyl-[acp] through a 3-oxoacyl-[acp] synthase 2 resulting in a 3-ketopimeloyl [acp] methyl ester then is further reduced through an NADPH 3-oxoacyl [acp] reductase producing a 3-hydroxypimeloyl-[acp] methyl ester and then dehydrated by (3R)-hydroxymyristoyl-[acp] dehydratase to produce an enoylpimeloyl-[acp] methyl ester. The product is then reduced by an NADPH-dependent enoyl-[acp]reductase resulting in a pimeloyl-[acp] methyl ester. Reacting with water through a carboxylesterase, pimeloyl-[acp] methyl ester is converted into a pimeloyl-[acp] and a methanol. The pimeloyl-acp reacts with L-alanine through an 8-amino-7-oxononanoate synthase resulting in 8-amino-7-oxononanoate which in turn reacts with S-adenosylmethionine through a 7,8-diaminonanoate transaminase resulting in an S-adenosyl-4-methylthio-2-oxobutanoate and 7,8-diaminononanoate. The latter compound is then dephosphorylated through a dethiobiotin synthetase resulting in a dethiobiotin. This compound interacts with a sulfurated[sulfur carrier), a hydrogen ion, and an S-adenosylmethionine through a biotin synthase to produce biotin and releasing L-methionine and a 5-deoxyadenosine. Finally, biotin is then metabolized by a bifunctional protein resulting in pyrophosphate and biotinyl-5-AMP which in turn reacts with the same protein (bifunctional protein birA resulting in a biotin carboxyl carrying protein. This product then enters fatty acid biosynthesis.

Genes in the diagram:
birA, fabG, fabZ, fabI

Compounds and other labels in the diagram:
Biotin; NADP; NADPH

References:
PMID 3899863, PMID 3536662, PMID 8265357, PMID 3058702, PMID 9278503, PMID 16738553, PMID 3076376, PMID 9205837, PMID 14996818, PMID 1556094, PMID 8905232, PMID 3277952, PMID 7592873, PMID 1364817

Pathway: Biotin Metabolism (SMP0380155)